# latexin
KEGG ortholog K23594
Symbol: LXN

Functional classification:
  KEGG Orthology (KO) > Brite Hierarchies > Protein families: metabolism > Peptidases and inhibitors
  Peptidases and inhibitors > Peptidase inhibitors > Family I47: latexin family

Genes in model organisms:
  Homo sapiens (human): LXN
  Mus musculus (house mouse): Lxn
  Rattus norvegicus (rat): Lxn
  Danio rerio (zebrafish): lxn

Cross-references:
  GO: 0008191

References:
  Liu Q et al. Cloning, tissue expression pattern and genomic organization of latexin, a human homologue of rat carboxypeptidase A inhibitor. Mol Biol Rep 27:241-6 (2000) PMID:11455960
